One subsystem of OptFlux repository model iJK849, a genome-scale metabolic model of an organism that the file does not name: 2 reactions.

1. protein N6-(dihydrolipoyl)lysine:NAD+ oxidoreductase
   dhlp + NAD+ <=> lpp + NADH + H+  (compartment p)

2. protein N6-(dihydrolipoyl)lysine:NAD+ oxidoreductase
   dhlp + NAD+ <=> lpp + NADH + H+  (mitochondrion)

Subsystem: glycine metabolism